Organism: Homo sapiens
Category: Metabolite Pathway / Metabolic

Summary:
Aluminum zirconium octachlorohydrex gly is a drug that is not metabolized by the human body as determined by current research and biotransformer analysis. Aluminum zirconium octachlorohydrex gly passes through the liver and is then excreted from the body mainly through the kidney.

Proteins:
Solute carrier organic anion transporter family member 1B1 (SLCO1B1, Q9Y6L6)

Compounds and other labels in the diagram:
Aluminum; Liver; Zirconium

References:
PMID 29126136, PMID 10358072, PMID 10601278, PMID 10644574

Pathway: Aluminum zirconium octachlorohydrex gly Drug Metabolism (SMP0130523, PW132191)